Reaction: Unknown + NADP(+) + H2O = O2 + NADPH + pyrrole-2-carboxaldehyde
Not balanced or not checked.
Compounds:
- Unknown (MNXM1104963; sabiorkM:7)
- NADP(+) (MNXM5; chebi:58349), C21H25N7O17P3, charge -3, SMILES NC(=O)C1=CC=C[N+]([C@@H]2O[C@H](COP(=O)([O-])OP(=O)([O-])OC[C@H]3O[C@@H](N4C=NC5=C4N=CN=C5N)[C@H](OP(=O)([O-])[O-])[C@@H]3O)[C@@H](O)[C@H]2O)=C1
- H2O (WATER; mnx:WATER), H2O, charge 0, SMILES [H]O[H]
- O2 (MNXM735438; chebi:15379), O2, charge 0, SMILES O=O
- NADPH (MNXM738702; chebi:57783), C21H26N7O17P3, charge -4, SMILES NC(=O)C1=CN([C@@H]2O[C@H](COP(=O)([O-])OP(=O)([O-])OC[C@H]3O[C@@H](N4C=NC5=C4N=CN=C5N)[C@H](OP(=O)([O-])[O-])[C@@H]3O)[C@@H](O)[C@H]2O)C=CC1
- pyrrole-2-carboxaldehyde (MNXM80011; chebi:59978), C5H5NO, charge 0, SMILES O=CC1=CC=CN1

The same reaction in each source database:
- SABIO-RK: H+ + NADPH + O2 + 2-Pyrrole carboxaldehyde = Unknown + H2O + NADP+

Names: 4-hydroxyacetophenone monooxygenase
EC numbers: 1.14.13.84 (4-hydroxyacetophenone monooxygenase)
Source identifiers: SABIO-RK 12215
MetaNetX MNXR131164
